Regulon: Ddes_1264 regulon
Organism: Desulfovibrio desulfuricans subsp. desulfuricans str. ATCC 27774
Source: RegPrecise 3
Regulator type: Transcription factor
Size: 2 genes in 1 operons
Method: comparative genomics reconstruction; positions are relative to the first gene's start codon
Biological process: Heavy metal resistance
Regulator family: ArsR
Regulator locus tag: Ddes_1264
Regulog: Ddes_1264 - Desulfovibrionales

Regulated operons:
Operon Ddes_1264-zntA
  Sites: CATTTCGTCGCATGACGAAATA at -177 (score 7.4); TATTTCGTCAAAGAACGAAATA at -128 (score 7.4)
  Ddes_1264: transcriptional regulator, ArsR family
  zntA (Ddes_1265): heavy metal translocating P-type ATPase
